Equation: a mycolipenoyl-CoA + a 2-O-(long-chain fatty acyl)-alpha,alpha-trehalose = a 2-O-(long-chain fatty acyl)-3-O-mycolipenoyl-trehalose + CoA
Left side:
- a mycolipenoyl-CoA [mycolipenoyl-CoA(4−)]: CHEBI:142475; formula C31H47N7O17P3SR, charge -4; SMILES *C[C@H](C)C[C@H](C)/C=C(\C)C(=O)SCCNC(=O)CCNC(=O)[C@H](O)C(C)(C)COP(=O)([O-])OP(=O)([O-])OC[C@H]1O[C@@H](n2cnc3c(N)ncnc32)[C@H](O)[C@@H]1OP(=O)([O-])[O-]
- a 2-O-(long-chain fatty acyl)-alpha,alpha-trehalose [2-O-(long-chain fatty acyl)-α,α-trehalose]: CHEBI:142477; formula C13H21O12R, charge 0; SMILES *C(=O)O[C@H]1[C@@H](O[C@H]2O[C@H](CO)[C@@H](O)[C@H](O)[C@H]2O)O[C@H](CO)[C@@H](O)[C@@H]1O
Right side:
- a 2-O-(long-chain fatty acyl)-3-O-mycolipenoyl-trehalose [2-O-(long-chain fatty acyl)-3-O-mycolipenoyl-trehalose]: CHEBI:142476; formula C23H36O13R2, charge 0; SMILES *C[C@H](C)C[C@H](C)/C=C(\C)C(=O)O[C@H]1[C@H](O)[C@@H](CO)O[C@H](O[C@H]2O[C@H](CO)[C@@H](O)[C@H](O)[C@H]2O)[C@@H]1OC(*)=O
- CoA [coenzyme A(4−)]: CHEBI:57287; formula C21H32N7O16P3S, charge -4; SMILES CC(C)(COP(=O)([O-])OP(=O)([O-])OC[C@H]1O[C@@H](n2cnc3c(N)ncnc32)[C@H](O)[C@@H]1OP(=O)([O-])[O-])[C@@H](O)C(=O)NCCC(=O)NCCS
Reaction SMILES (left to right): *C[C@H](C)C[C@H](C)/C=C(\C)C(=O)SCCNC(=O)CCNC(=O)[C@H](O)C(C)(C)COP(=O)([O-])OP(=O)([O-])OC[C@H]1O[C@@H](N2C=NC3=C2N=CN=C3N)[C@H](O)[C@@H]1OP(=O)([O-])[O-].*C(=O)O[C@H]1[C@@H](O[C@H]2O[C@H](CO)[C@@H](O)[C@H](O)[C@H]2O)O[C@H](CO)[C@@H](O)[C@@H]1O>>*C[C@H](C)C[C@H](C)/C=C(\C)C(=O)O[C@H]1[C@H](O)[C@@H](CO)O[C@H](O[C@H]2O[C@H](CO)[C@@H](O)[C@H](O)[C@H]2O)[C@@H]1OC(*)=O.CC(C)(COP(=O)([O-])OP(=O)([O-])OC[C@H]1O[C@@H](N2C=NC3=C2N=CN=C3N)[C@H](O)[C@@H]1OP(=O)([O-])[O-])[C@@H](O)C(=O)NCCC(=O)NCCS
Status: approved, chemically balanced.

Enzymes curated in Swiss-Prot (2 proteins, 2 organisms):
- Mycobacterium tuberculosis (strain ATCC 25618 / H37Rv): papA3 (P9WIK5; physiological direction left-to-right; experimental; PMID:19276083)
- Mycobacterium tuberculosis (strain CDC 1551 / Oshkosh): papA3 (P9WIK4; physiological direction left-to-right; by similarity)

Literature: PMID:19276083

Enzyme classification: EC 2.3.1.278, mycolipenoyl-CoA--2-(long-chain-fatty acyl)-trehalose mycolipenoyltransferase
Cross-references: MetaCyc RXN-17177; KEGG R12288
Rhea entry RHEA:38459.
